EC 1.4.3.14: L-lysine oxidase

Class: Oxidoreductases (EC 1.-.-.-) > Acting on the CH-NH2 group of donors (EC 1.4.-.-) > With oxygen as acceptor (EC 1.4.3.-)
Reaction catalysed:
- L-lysine + O2 + H2O = 6-amino-2-oxohexanoate + H2O2 + NH4(+)
Rhea reactions: L-lysine + O2 + H2O = 6-amino-2-oxohexanoate + H2O2 + NH4(+) (RHEA:14437)
Comments:
- Also acts, more slowly, on L-ornithine, L-phenylalanine, L-arginine and L-histidine.
Cofactors recorded on its proteins: FAD (2)

Swiss-Prot proteins (2 in 2 organisms):
- Hebeloma cylindrosporum: S4S6Z0
- Pseudomonas sp. (strain AIU 813): laao (W6JQJ6)
